Ortholog: (3R)-beta-phenylalanine---CoA ligase
KEGG ortholog K28367
Symbol: PCL
EC: 6.2.1.78

[Reactions catalysed]
- ATP + L-beta-Phenylalanine + CoA <=> AMP + Diphosphate + beta-Phenylalanoyl-CoA (R13496)

[Pathways]
- Diterpenoid biosynthesis (map00904)
- Biosynthesis of secondary metabolites (map01110)

[Functional classification]
- Enzymes > 6. Ligases > 6.2  Forming carbon-sulfur bonds > 6.2.1  Acid-thiol ligases > 6.2.1.78  (3R)-beta-phenylalanine---CoA ligase

[References]
- Ramirez-Estrada K et al. Transcript profiling of jasmonate-elicited Taxus cells reveals a beta-phenylalanine-CoA ligase. Plant Biotechnol J 14:85-96 (2016) PMID:25899320
